MutT
Organism: Homo sapiens
Source: Phosphatome, family

Members (5):
NUDT10, NUDT11, NUDT14, NUDT3, NUDT4